MNXR198882: L-aspartate:NADP+ oxidoreductase (deaminating)

Reaction: L-aspartate + NADP(+) = iminosuccinate + H(+) + NADPH
Mass and charge balanced.
Compounds:
- L-aspartate (MNXM1364497; chebi:29991), C4H6NO4, charge -1, SMILES [NH3+][C@@H](CC(=O)[O-])C(=O)[O-]
- NADP(+) (MNXM5; chebi:58349), C21H25N7O17P3, charge -3, SMILES NC(=O)C1=CC=C[N+]([C@@H]2O[C@H](COP(=O)([O-])OP(=O)([O-])OC[C@H]3O[C@@H](N4C=NC5=C4N=CN=C5N)[C@H](OP(=O)([O-])[O-])[C@@H]3O)[C@@H](O)[C@H]2O)=C1
- iminosuccinate (MNXM1370456; chebi:77875), C4H4NO4, charge -1, SMILES [NH2+]=C(CC(=O)[O-])C(=O)[O-]
- H(+) (MNXM1; mnx:PROTON), H, charge 1, SMILES [H+]
- NADPH (MNXM738702; chebi:57783), C21H26N7O17P3, charge -4, SMILES NC(=O)C1=CN([C@@H]2O[C@H](COP(=O)([O-])OP(=O)([O-])OC[C@H]3O[C@@H](N4C=NC5=C4N=CN=C5N)[C@H](OP(=O)([O-])[O-])[C@@H]3O)[C@@H](O)[C@H]2O)C=CC1
EC numbers: 1.4.1.21 (aspartate dehydrogenase)

The same reaction in each source database:
- KEGG R07407 (L-aspartate:NADP+ oxidoreductase (deaminating)): L-Aspartate + NADP+ <=> Iminoaspartate + NADPH + H+
- Rhea 42444: L-aspartate + NADP(+) = iminosuccinate + NADPH + H(+)
